Target: VRK3
Organism: Homo sapiens
Identifier: Q8IV63
Protein name: Serine/threonine-protein kinase VRK3

Regulation collected from pathway and interaction resources:
1. CDK5 (Cyclin-dependent kinase 5) activates VRK3 [PhosphoSite, REACH, RLIMS-P, SIGNOR, Sparser; PMID 27346674]
2. CDK5+CDK5R1 complex activates VRK3 [SIGNOR; PMID 27346674]
3. AR (Androgen receptor) regulates transcription of VRK3 [HTRIdb; PMID 20610535]
4. Phosphorylation at Ser108 by CDK5 [PhosphoSite, REACH, RLIMS-P, SIGNOR, Sparser; PMID 27346674]; CDK5R1 [PhosphoSite, REACH, RLIMS-P, SIGNOR, Sparser; PMID 27346674]

Intercellular roles and location: intracellular, receptor